A KEGG ortholog group

Pathways:
Two-component system (map02020)

Functional classification:
KEGG Orthology (KO) > Brite Hierarchies > Protein families: signaling and cellular processes > Two-component system
KEGG Orthology (KO) > Brite Hierarchies > Protein families: signaling and cellular processes > Bacterial motility proteins
Two-component system > NtrC family > PilS-PilR (type 4 fimbriae synthesis)
Bacterial motility proteins > Pilus system > Twitching motility proteins

The ortholog described above: two-component system, NtrC family, response regulator PilR
KEGG ortholog K02667
Symbol: pilR, pehR

Genes in model organisms:
Pseudomonas aeruginosa PAO1: pilR

Cross-references:
COG: COG2204
GO: 0000156

References:
Hobbs M et al. PilS and PilR, a two-component transcriptional regulatory system controlling expression of type 4 fimbriae in Pseudomonas aeruginosa. Mol Microbiol 7:669-82 (1993) PMID:8097014
